Organism: Thermosynechococcus vestitus (strain NIES-2133 / IAM M-273 / BP-1)

Sub-pathway: (S)-malate from fumarate
Step 1 of 1: Fumarate hydratase class II, gene fumC (tll1534), UniProt Q8DIP7, EC 4.2.1.2
  (S)-malate = fumarate + H2O [RHEA:12460]
  Location: Cytoplasm
  Evidence for the pathway: by sequence model

Pathway: tricarboxylic acid cycle (carbohydrate metabolism) in Thermosynechococcus vestitus (strain NIES-2133 / IAM M-273 / BP-1).
